cGAS-STING signaling pathway in intestinal homeostasis and diseases
cGAS-STING signaling pathway in intestinal homeostasis and diseases. Yuchen Yang, et al. Front Immunol. 2023;14:1239142. PMC10538549, F2

Overview of the STING deficiency (Sting -/-) and STING gain-of-function (Sting +/N153s) on mice models. Created with BioRender.com.

Text mining of the figure suggests these Homo sapiens genes: MUC1, MUC2, LAT, IL18, AREG, IL4, IL5, IL10, TFF3
